penicillin G biosynthetic gene cluster (FunBGCs FBGC00061)

Organism: Penicillium chrysogenum AS-P-78
Core enzymes: NRPS

Genes, in cluster order
- pcbAB (ABA70582.1): nonribosomal peptide synthetase PcbAB
- pcbC (ABA70583.1): Fe(II)-dependent dioxygenase PcbC
- penDE (ABA70584.1): acetyltransferase PenDE

References: PMID 16713314, doi:10.1016/j.fgb.2006.03.001